IP3 instigates the activation and amplification of NFATc1
Regulation of osteoclasts by membrane-derived lipid mediators. Tsukasa Oikawa, et al. Cell Mol Life Sci. 2013;70(18):3341-3353. PMC3753467, F1

IP3 instigates the activation and amplification of NFATc1. Depicted above is a schematic illustrating the stages of osteoclast differentiation, including recruitment of progenitors to the bone surface, cell–cell fusion, formation of the actin ring and ruffled border and bone resorption. In the early phase of differentiation (red-boxed), osteoclastogenesis is triggered by RANKL–RANK signaling, which activates PLCγ2 to generate IP3 from PI(4,5)P2 in the plasma membrane. IP3 then stimulates calcium oscillations, which are required for subsequent activation of NFATc1. Knockout of the molecules in red have bone-related phenotypes largely because of impaired osteoclast differentiation (see the text for details). Red dotted lines indicate interactions between PIs and proteins. The dotted arrow indicates the Ca2+ oscillation-independent pathway to NFATc1 activation. This figure is modified from Kuroda et al., World Journal of Orthopedics (in press)

Automatic matches of the figure's words to Homo sapiens gene names (unchecked): TRAF6, GAB2, PLCG2, NFATC1
